Model of THRAP3 and BCLAF1 function
The RNA processing factors THRAP3 and BCLAF1 promote the DNA damage response through selective mRNA splicing and nuclear export. Jekaterina Vohhodina, et al. Nucleic Acids Res. 2017 Dec 15;45(22):12816-12833. PMC5728405, Figure 7

Model of THRAP3 and BCLAF1 function. In normal cells BCLAF1 and THRAP3 function together to promote the selective splicing (BCLAF1) and mRNA export (THRAP3) of a subset of genes, many of which are involved within the cellular DDR pathway. Loss of both BCLAF1 and THRAP3 results in defective splicing and export with subsequent loss of protein expression of THRAP3/BCLAF1 regulated genes. In contrast, in the absence of THRAP3, BCLAF1 is upregulated, which although confers some DDR deficiency, at least partially compensates for THRAP3 loss, presumably via an increased capacity to splice target transcripts which may be exported by alternative, less specific/efficient export proteins. Similarly, loss of BCLAF1 results in upregulation of THRAP3, resulting in increased capacity for export of BCLAF1/THRAP3 target genes, which may be spliced by less specific/efficient splicing proteins, which is able to partially compensate for loss of BCLAF1, resulting in a mild DDR defect.
